Left side:
- choline: CHEBI:15354; formula C5H14NO, charge 1; SMILES C[N+](C)(C)CCO
- O2 [dioxygen]: CHEBI:15379; formula O2, charge 0; SMILES O=O
Right side:
- betaine aldehyde: CHEBI:15710; formula C5H12NO, charge 1; SMILES C[N+](C)(C)CC=O
- H2O2 [hydrogen peroxide]: CHEBI:16240; formula H2O2, charge 0; SMILES OO
Reaction SMILES (left to right): C[N+](C)(C)CCO.O=O>>[H]C(=O)C[N+](C)(C)C.[H]OO[H]
Status: approved, chemically balanced.

Literature: PMID:12466265, PMID:12637017, PMID:14678796, PMID:15369826, PMID:599154, PMID:1987142, PMID:15713082, PMID:12795615

These participants make up RHEA:13505: choline + O2 = betaine aldehyde + H2O2
Gene Ontology function: GO:0033713 choline:oxygen 1-oxidoreductase activity
Cross-references: MetaCyc CHOLINE-OXIDASE-RXN; KEGG R01022
Comment: RHEA:13505 part of RHEA:11536
